Pathway: CTP biosynthesis via salvage pathway
Organism: Haemophilus influenzae (strain PittGG)

Class: Pyrimidine metabolism

Sub-pathway: CTP from cytidine
Step 1 of 3: Uridine kinase, gene udk (CGSHiGG_03240), UniProt A5UFT8, EC 2.7.1.48
  uridine + ATP = UMP + ADP + H(+) [RHEA:16825]
  cytidine + ATP = CMP + ADP + H(+) [RHEA:24674]
  Location: Cytoplasm
  Evidence for the pathway: by sequence model
